Biotin biosynthesis in Rhizorhabdus wittichii (strain DSM 6014 / CCUG 31198 / JCM 15750 / NBRC 105917 / EY 4224 / RW1) (Sphingomonas wittichii)

Class: Cofactor biosynthesis

Sub-pathway: biotin from 7,8-diaminononanoate
Step 1 of 2: ATP-dependent dethiobiotin synthetase BioD, gene bioD (Swit_1255), UniProt A5V5Q4, EC 6.3.3.3
  (7R,8S)-7,8-diammoniononanoate + CO2 + ATP = (4R,5S)-dethiobiotin + ADP + phosphate + 3 H(+) [RHEA:15805]
  Cofactors: Mg(2+)
  Location: Cytoplasm
  Function: Catalyzes a mechanistically unusual reaction, the ATP-dependent insertion of CO2 between the N7 and N8 nitrogen atoms of 7,8-diaminopelargonic acid (DAPA, also called 7,8-diammoniononanoate) to form a ureido ring.
  Evidence for the pathway: by sequence model
Step 2 of 2: Biotin synthase, gene bioB (Swit_2890), UniProt A5VAC6, EC 2.8.1.6
  (4R,5S)-dethiobiotin + (sulfur carrier)-SH + 2 reduced [2Fe-2S]-[ferredoxin] + 2 S-adenosyl-L-methionine = (sulfur carrier)-H + biotin + 2 5'-deoxyadenosine + 2 L-methionine + 2 oxidized [2Fe-2S]-[ferredoxin] [RHEA:22060]
  Cofactors: [4Fe-4S] cluster, [2Fe-2S] cluster
  Function: Catalyzes the conversion of dethiobiotin (DTB) to biotin by the insertion of a sulfur atom into dethiobiotin via a radical-based mechanism.
  Evidence for the pathway: by sequence model
